Proposed model of ARF6-dependent drug tolerant persister cell survival
Rapid activation of ARF6 after RAF inhibition augments BRAFV600E and promotes therapy resistance. Allie Grossmann, et al. Res Sq. 2025 Aug 27;NA(NA). PMC12408036, F6

Pharmacologic inhibition of BRAFV600E induces ARF6 activation, triggering an adaptive stress response pathway that fortifies BRAF oncoprotein synthesis, reactivation of the MAPK pathway and DTP cell survival. Combined inhibition of ARF6 and MAPK signaling limits drug tolerance and enhances tumor cell death
